A compound

[Properties]
Formula: C12H21O11R

[Reactions]
UDP-N-acetyl-alpha-D-glucosamine + this compound <=> UDP + 6-(2-[N-Acetyl-beta-D-glucosaminyl]-alpha-D-mannosyl)-beta-D-mannosyl-R (R07258, EC 2.4.1.143)

The compound described above: 6-(alpha-D-Mannosyl)-beta-D-mannosyl-R
KEGG compound C15543

[Cross-references]
PubChem: 17396535
ChEBI: 12193
